# Brg1-associated complex II

Organism: Homo sapiens
Source: CORUM
Purification: anti tag coimmunoprecipitation; cosedimentation through density gradient
Reference: PMID 11238380

In a following paper (PMID:14559996) p66 has been identified as PRMT5.

Subunits (7):
- SMARCC2 (SWI/SNF related BAF chromatin remodeling complex subunit C2): SWI/SNF complex subunit SMARCC2
- ARID1A (AT-rich interaction domain 1A): AT-rich interactive domain-containing protein 1A
- SMARCA4 (SWI/SNF related BAF chromatin remodeling complex subunit ATPase 4): Transcription activator BRG1
- PRMT5 (protein arginine methyltransferase 5): Protein arginine N-methyltransferase 5
- SMARCC1 (SWI/SNF related BAF chromatin remodeling complex subunit C1): SWI/SNF complex subunit SMARCC1
- SMARCB1 (SWI/SNF related BAF chromatin remodeling complex subunit B1): SWI/SNF-related matrix-associated actin-dependent regulator of chromatin subfamily B member 1
- ACTL6A (actin like 6A): Actin-like protein 6A

Functions: DNA binding; nucleus; DNA topological change; regulation of DNA-templated transcription; chromosome organization; regulation of RNA biosynthetic process
